# N2b-N2b:*-O3a:O1b+O3a-O1b+O3a
KEGG reaction class RC02812 (atom-type changes at the reaction centre, the different atoms and the matched atoms)

[Substrate-product pairs]
Nitrite / Nitrate

[Reactions]
Nitrite + H2O + 2 Oxidized ferredoxin <=> Nitrate + 2 Reduced ferredoxin (R00791)
Nitrate + 2 Ferrocytochrome b <=> Nitrite + H2O + 2 Ferricytochrome b (R00792)
Nitrite + NAD+ + H2O <=> Nitrate + NADH + H+ (R00794)
Nitrite + NADP+ + H2O <=> Nitrate + NADPH + H+ (R00796)
Nitrite + Acceptor + H2O <=> Nitrate + Reduced acceptor (R00798)
2 Nitrite + Oxygen <=> 2 Nitrate (R00800)
2 Ferrocytochrome + Nitrate <=> 2 Ferricytochrome + Nitrite + H2O (R03071)

[Pathways]
Nitrogen metabolism (rn00910)
Metabolic pathways (rn01100)
Microbial metabolism in diverse environments (rn01120)
Nitrogen cycle (rn01310)

[Orthologs]
assimilatory nitrate reductase electron transfer subunit [EC:1.7.99.-] (K00360)
ferredoxin-nitrate reductase [EC:1.7.7.2] (K00367)
nitrate reductase / nitrite oxidoreductase, alpha subunit [EC:1.7.5.1 1.7.99.-] (K00370)
nitrate reductase / nitrite oxidoreductase, beta subunit [EC:1.7.5.1 1.7.99.-] (K00371)
assimilatory nitrate reductase catalytic subunit [EC:1.7.99.-] (K00372)
nitrate reductase gamma subunit [EC:1.7.5.1 1.7.99.-] (K00374)
nitrate reductase (cytochrome) [EC:1.9.6.1] (K02567)
nitrate reductase (cytochrome), electron transfer subunit (K02568)
nitrate reductase (NAD(P)H) [EC:1.7.1.1 1.7.1.2 1.7.1.3] (K10534)
